L-valine biosynthesis in Bacillus subtilis (strain 168)

Class: Amino-acid biosynthesis

Sub-pathway: L-valine from pyruvate
Step 1 of 4: Acetolactate synthase large subunit, gene ilvB (BSU28310), UniProt P37251, EC 2.2.1.6
  2 pyruvate + H(+) = (2S)-2-acetolactate + CO2 [RHEA:25249]
  Cofactors: Mg(2+), thiamine diphosphate
Step 1 of 4: Acetolactate synthase small subunit, gene ilvH (BSU28300), UniProt P37252, EC 2.2.1.6
  2 pyruvate + H(+) = (2S)-2-acetolactate + CO2 [RHEA:25249]
Step 2 of 4: Ketol-acid reductoisomerase (NADP(+)), gene ilvC (BSU28290), UniProt P37253, EC 1.1.1.86
  (2R)-2,3-dihydroxy-3-methylbutanoate + NADP(+) = (2S)-2-acetolactate + NADPH + H(+) [RHEA:22068]
  (2R,3R)-2,3-dihydroxy-3-methylpentanoate + NADP(+) = (S)-2-ethyl-2-hydroxy-3-oxobutanoate + NADPH + H(+) [RHEA:13493]
  Cofactors: Mg(2+)
  Evidence for the pathway: by sequence model
Step 3 of 4: Dihydroxy-acid dehydratase, gene ilvD (BSU21870), UniProt P51785, EC 4.2.1.9
  (2R)-2,3-dihydroxy-3-methylbutanoate => 3-methyl-2-oxobutanoate + H2O [RHEA:24809]
  (2R,3R)-2,3-dihydroxy-3-methylpentanoate => (S)-3-methyl-2-oxopentanoate + H2O [RHEA:27694]
  Cofactors: [2Fe-2S] cluster, Mg(2+)
  Function: Functions in the biosynthesis of branched-chain amino acids. Catalyzes the dehydration of (2R,3R)-2,3-dihydroxy-3-methylpentanoate (2,3-dihydroxy-3-methylvalerate) into 2-oxo-3-methylpentanoate (2-oxo-3-methylvalerate) and of (2R)-2,3-dihydroxy-3-methylbutanoate (2,3-dihydroxyisovalerate) into 2-oxo-3-methylbutanoate (2-oxoisovalerate), the penultimate precursor to L-isoleucine and L-valine, respectively.
  Evidence for the pathway: by sequence model
Step 4 of 4: Branched-chain-amino-acid transaminase 1, gene ilvE (BSU02390), UniProt O31461, EC 2.6.1.42
  L-leucine + 2-oxoglutarate = 4-methyl-2-oxopentanoate + L-glutamate [RHEA:18321]
  L-isoleucine + 2-oxoglutarate = (S)-3-methyl-2-oxopentanoate + L-glutamate [RHEA:24801]
  L-valine + 2-oxoglutarate = 3-methyl-2-oxobutanoate + L-glutamate [RHEA:24813]
  Cofactors: pyridoxal 5'-phosphate
  Regulation: Inhibited by canaline.
  Function: Transaminates branched-chain amino acids and ketoglutarate. Involved in the final step of the methionine regeneration pathway, where ketomethiobutyrate (KMTB) is converted to methionine via a transamination. The amino donor preference is isoleucine, leucine, valine, phenylalanine, and tyrosine.
Step 4 of 4: Branched-chain-amino-acid aminotransferase 2, gene ilvK (BSU38550), UniProt P39576, EC 2.6.1.42
  L-leucine + 2-oxoglutarate = 4-methyl-2-oxopentanoate + L-glutamate [RHEA:18321]
  L-isoleucine + 2-oxoglutarate = (S)-3-methyl-2-oxopentanoate + L-glutamate [RHEA:24801]
  L-valine + 2-oxoglutarate = 3-methyl-2-oxobutanoate + L-glutamate [RHEA:24813]
  Cofactors: pyridoxal 5'-phosphate
  Regulation: Inhibited by canaline.
  Function: Transaminates branched-chain amino acids and ketoglutarate.
